BLMH (Homo sapiens): relations recorded in Comparative Toxicogenomics Database
This database curates links between chemicals and genes. Its gene-to-gene pairs are inferred by rule, often only because both genes are linked to the same chemical, so the cited papers may not show a direct effect.

BLMH has its expression controlled by FGF2 [PMID 37664457]; PPARA [PMID 19710929].
BLMH is affected by 2,3,7,8-tetrachlorodibenzodioxine [PMID 23152189]; 4,4'-sulfonyldiphenol [PMID 31601247]; Arsenic [PMID 32525701]; CGP 52608 [PMID 28238834]; N(alpha)-methyl-L-tryptophan [PMID 31054353]; acetylsalicylic acid [PMID 14976132]; acrylamide [PMID 32763439]; all-trans-retinoic acid [PMID 15498508, 16054129, 33167477]; benzo[a]pyrene [PMID 27901495]; benzo[a]pyrene diol epoxide I [PMID 20382639]; bisphenol A [PMID 25181051, 29275510, 34186270, 34947998]; cadmium dichloride [PMID 26472689]; cisplatin [PMID 27392435]; doxorubicin [PMID 29803840]; ivermectin [PMID 32959892]; perfluorooctanoic acid [PMID 26879310]; phenobarbital [PMID 19084549]; picoxystrobin [PMID 33512557]; pirinixic acid [PMID 19710929]; sunitinib [PMID 31533062]; tamibarotene [PMID 15498508]; valproic acid [PMID 17292431, 25979313, 29154799].
BLMH is in a complex with RORA.